HMGA2: pathway-derived functional interactions
Reactome functional interaction network. Organism: Homo sapiens.

HMGA2 is acted on by [activation] RB1.
HMGA2 is acted on by [expression control] SP1, SP3, ZNF263.
HMGA2 is functionally linked, without direction, to [activation, inhibition] TP53.
HMGA2 is functionally linked, without direction, to [same complex, shared input] ASF1A, CABIN1, HIRA, HMGA1, UBN1.
HMGA2 is functionally linked, without direction, to [shared input] H1-0.
HMGA2 is inhibited by (-) [inhibition] EP400, LMNB1.